tricarboxylic acid cycle (Dmel)
Organism: Drosophila melanogaster
Type: Gene Ontology causal activity model
Gene products: Cs1, Dlat, Dld, Dlst, Fum1, Idh3a, Idh3b, Idh3g, Mdh2, Ogdh1, Scsalpha1, ScsbetaA, ScsbetaG, SdhA, SdhB, SdhC, SdhD, mAcon1

Activities:
1. protein-macromolecule adaptor activity, enabled by Idh3b [sequence similarity: GO_REF:0000024]
   occurs in: mitochondrial matrix [PMID 28104670]
   part of: tricarboxylic acid cycle [PMID 28104670]
   is constitutively upstream of step 6 (Idh3a isocitrate dehydrogenase (NAD+) activity) [sequence similarity: GO_REF:0000024]

2. enzyme activator activity, enabled by Idh3g [sequence similarity: GO_REF:0000024]
   occurs in: mitochondrial matrix [GO_REF:0000024]
   part of: tricarboxylic acid cycle [GO_REF:0000024]
   directly positively regulates (+) step 6 (Idh3a isocitrate dehydrogenase (NAD+) activity) [sequence similarity: GO_REF:0000024]

3. dihydrolipoyllysine-residue acetyltransferase activity, enabled by Dlat [sequence similarity: GO_REF:0000024]
   occurs in: mitochondrion [GO_REF:0000024]
   output: acetyl-CoA(4-) [GO_REF:0000024]
   part of: pyruvate decarboxylation to acetyl-CoA [GO_REF:0000024]

4. citrate synthase activity, enabled by Cs1 [direct assay: PMID 1651203]
   oxaloacetate(2-) + acetyl-CoA(4-) => citrate(3-) + coenzyme A(4-) [PMID 1651203]
   occurs in: mitochondrion [PMID 16212416]
   part of: tricarboxylic acid cycle [GO_REF:0000024]

5. aconitate hydratase activity, enabled by mAcon1 [mutant phenotype: PMID 23438437]
   citrate(3-) => D-threo-isocitrate(3-) [GO_REF:0000024]
   occurs in: mitochondrion [PMID 23637640]
   part of: tricarboxylic acid cycle [PMID 23438437]

6. isocitrate dehydrogenase (NAD+) activity, enabled by Idh3a [mutant phenotype: PMID 29281828]
   NAD(1-) + D-threo-isocitrate(3-) => NADH(2-) + 2-oxoglutarate(2-) [PMID 29281828]
   occurs in: mitochondrial matrix [PMID 29281828]
   part of: tricarboxylic acid cycle [PMID 29281828]

7. oxoglutarate dehydrogenase (succinyl-transferring) activity, enabled by Ogdh1 [mutant phenotype: PMID 28017472]
   input: 2-oxoglutarate(2-) [PMID 28017472]
   occurs in: mitochondrial matrix [PMID 28017472]
   part of: tricarboxylic acid cycle [PMID 28017472]
   provides input for step 8 (Dlst dihydrolipoyllysine-residue succinyltransferase activity) [mutant phenotype: PMID 28017472]

8. dihydrolipoyllysine-residue succinyltransferase activity, enabled by Dlst [sequence similarity: GO_REF:0000024]
   coenzyme A(4-) => succinyl-CoA(5-) [GO_REF:0000024]
   occurs in: mitochondrion [GO_REF:0000024]
   part of: tricarboxylic acid cycle [GO_REF:0000024]
   provides input for step 9 (Dld dihydrolipoyl dehydrogenase (NADH) activity) [sequence similarity: GO_REF:0000024]

9. dihydrolipoyl dehydrogenase (NADH) activity, enabled by Dld [sequence similarity: GO_REF:0000024]
   NAD(1-) => NADH(2-) [GO_REF:0000024]
   occurs in: mitochondrial matrix [GO_REF:0000024]
   part of: tricarboxylic acid cycle [PMID 37272588]

10. succinate-CoA ligase activity, enabled by succinate-CoA ligase complex (GDP-forming) (made of Scsalpha1, ScsbetaG) [mutant phenotype: PMID 28017724]
   succinyl-CoA(5-) + GDP(3-) => GTP(4-) + succinate(2-) [PMID 28017724]
   occurs in: mitochondrion [PMID 19317464]
   part of: tricarboxylic acid cycle [PMID 28017724]

11. succinate-CoA ligase activity, enabled by succinate-CoA ligase complex (ADP-forming) (made of Scsalpha1, ScsbetaA) [mutant phenotype: PMID 28017724]
   succinyl-CoA(5-) + ADP(3-) => succinate(2-) + ATP(4-) [PMID 28017724]
   occurs in: mitochondrion [PMID 19317464]
   part of: tricarboxylic acid cycle [PMID 28017724]

12. succinate dehydrogenase (quinone) activity, enabled by respiratory chain complex II (succinate dehydrogenase) (made of SdhA, SdhB, SdhC, SdhD) [sequence similarity: GO_REF:0000024]
   succinate(2-) => fumarate(2-) [GO_REF:0000024]
   occurs in: mitochondrial inner membrane [GO_REF:0000024]
   part of: tricarboxylic acid cycle [PMID 24954416]

13. fumarate hydratase activity, enabled by Fum1 [sequence similarity: GO_REF:0000024]
   fumarate(2-) => (S)-malate(2-) [GO_REF:0000024]
   occurs in: mitochondrion [PMID 19317464]
   part of: tricarboxylic acid cycle [GO_REF:0000024]

14. L-malate dehydrogenase (NAD+) activity, enabled by Mdh2 [direct assay: PMID 109448]
   (S)-malate(2-) + NAD(1-) => oxaloacetate(2-) + NADH(2-) [PMID 109448]
   occurs in: mitochondrion [PMID 20063412]
   part of: tricarboxylic acid cycle [PMID 20063412]